Carboplatin Drug Metabolism Action Pathway (PW145056)

Organism: Homo sapiens
Category: Drug Action

Compounds and other labels in the diagram
Carboplatin